Triphosphate (cpd00421) in ModelSEED biochemistry

formula HO10P3, charge -4, mass 254.0; SMILES O=P([O-])([O-])OP(=O)([O-])OP(=O)([O-])O; InChIKey UNXRWKVEANCORM-UHFFFAOYSA-J

Synonyms: Inorganic triphosphate; P3,i; P3O10(5-); PPPi; Triphosphoric acid; Tripolyphosphate; bis(tetraoxidophosphato)dioxidophosphate(5-); catena-triphosphate

KEGG C00536; MetaCyc P3I; ChEBI 18036; BiGG pppi

Formed in:
- ATP + PPi <=> ADP + Triphosphate (rxn00104, EC 2.7.4.1)
- ATP + H+ + Cbl => Calomide + Triphosphate (rxn01084, EC 2.5.1.17)
- H2O + dGTP <=> Deoxyguanosine + Triphosphate (rxn01352, EC 3.1.5.1)
- H2O + Trimetaphosphate => H+ + Triphosphate (rxn01813, EC 3.6.1.2)
- 7,8-Dihydroneopterin 3'-triphosphate <=> Triphosphate + 6-Pyruvoyltetrahydropterin (rxn02986, EC 4.2.3.12)
- ATP + 2 H+ + Cob(I)yrinate diamide <=> Triphosphate + Adenosyl cobyrinate diamide (rxn03535, EC 2.5.1.17)
- ATP + H+ + Cobinamide => Triphosphate + Adenosyl cobinamide (rxn05029, EC 2.5.1.17)
- H+ [outside] + Triphosphate [outside] <=> H+ [inside] + Triphosphate [inside] (rxn05717)
- H2O + GTP <=> Guanosine + Triphosphate (rxn09016, EC 3.1.5.1)
- ATP + H+ + Cob(I)alamin-HBI <=> Triphosphate + Adenosylcobalamin-HBI (rxn10451)
- H2O + 7,8-Dihydroneopterin 3'-triphosphate <=> H+ + Acetaldehyde + Triphosphate + 6-Carboxy-5,6,7,8-tetrahydropterin (rxn16806, EC 4.1.2.50)
- 2 ATP + Reduced-Flavoproteins + 2 Cbi(II) <=> H+ + 2 Triphosphate + 2 Adenosyl cobinamide + Oxidized-Flavoproteins (rxn42230, EC 2.5.1.17)
- 2 ATP + 5 H+ + 2 Protein-Histidines + Reduced-Flavoproteins + 2 CPD-20918 <=> 2 Triphosphate + 4 RH + Oxidized-Flavoproteins + 2 Holo-Base-off-His-on-Enzymes (rxn43665)
- 2 ATP + 6 H+ + 2 cob(I)yrinate a,c-diamide-[corrinoid adenosyltranferase] <=> 2 Triphosphate + 2 Adenosyl cobyrinate diamide + 2 RH (rxn45451)
- 2 ATP + 5 H+ + 2 Protein-Histidines + Reduced-Flavoproteins + 2 CPD-20918 <=> 2 Triphosphate + 4 RH + Oxidized-Flavoproteins + 2 B12-Methylmalonyl-CoA-Mutase (rxn45878)
- 2 ATP + 2 H+ + 2 [corrinoid adenosyltranferase]-cob(I)inamide <=> 2 Triphosphate + 2 Adenosyl cobinamide + 2 RH (rxn46140)
- 2 ATP + 2 Vitamin B12r + Reduced-Flavoproteins <=> H+ + 2 Calomide + 2 Triphosphate + Oxidized-Flavoproteins (rxn47003)
- 2 ATP + H+ + 2 Cob(II)yrinate diamide + Reduced-Flavoproteins <=> 2 Triphosphate + 2 Adenosyl cobyrinate diamide + Oxidized-Flavoproteins (rxn47890)
- ATP + H+ + CPD-20905 <=> Triphosphate + B12-Corrinoid-Adenosyltranferase (rxn48055)
- 2 ATP + 2 Cob(II)yrinate diamide + Reduced electron-transferring flavoprotein <=> 3 H+ + 2 Triphosphate + 2 Adenosyl cobyrinate diamide + oxidized [electron-transfer flavoprotein] (rxn48688)
- 2 ATP + Reduced electron-transferring flavoprotein + 2 Cbi(II) <=> 3 H+ + 2 Triphosphate + 2 Adenosyl cobinamide + oxidized [electron-transfer flavoprotein] (rxn48927)
- 2 ATP + 2 Vitamin B12r + Reduced electron-transferring flavoprotein <=> 3 H+ + 2 Triphosphate + 2 adenosylcob(III)alamin + oxidized [electron-transfer flavoprotein] (rxn49836)
- H2O + Deoxynucleoside triphosphate <=> H+ + Triphosphate + Deoxynucleoside (rxn52224)
- 2 ATP + 2 H+ + 2 Vitamin B12r + Donor-H2 <=> 2 Triphosphate + Sulfur-Acceptors + 2 adenosylcob(III)alamin (rxn53470)
- ATP + cob(I)alamin-[corrinoid adenosyltransferase] <=> Triphosphate + adenosylcob(III)alamin + apo-[corrinoid adenosyltransferase] (rxn54161)
- ATP + cob(I)yrinate a,c diamide-[corrinoid adenosyltransferase] <=> Triphosphate + Adenosyl cobyrinate diamide + apo-[corrinoid adenosyltransferase] (rxn54164)
- ATP + cob(I)inamide-[corrinoid adenosyltransferase] <=> Triphosphate + Adenosyl cobinamide + apo-[corrinoid adenosyltransferase] (rxn54342)
- H2O + dATP => Triphosphate + Deoxyadenosine (rxn56366)
Consumed in:
- H2O + Triphosphate => Phosphate + PPi + H+ (rxn00106, EC 3.6.1.1, 3.6.1.25)
- AMP + Triphosphate <=> ADP + PPi (rxn10052)
- D-Glucose + Triphosphate <=> PPi + H+ + D-glucose-6-phosphate (rxn13519)
- Triphosphate + Microsomal-membrane-proteins <=> PPi + Phospho-Microsomal-membrane-proteins (rxn17730, EC 2.7.99.1)
- Triphosphate + Microsomal-membrane-proteins <=> PPi (rxn48208, EC 2.7.99.1)